conserved hypothetical protein (PA4515); also called piuC

Organism: Pseudomonas aeruginosa PAO1
Location: Cytoplasmic
General function: oxidation-reduction process
Specific function: oxidoreductase activity, acting on paired donors, with incorporation or reduction of molecular oxygen, 2-oxoglutarate as one donor, and incorporation of one atom each of oxygen into both donors, oxidoreductase activity, iron ion binding, oxidoreductase activity, acting on paired donors, with incorporation or reduction of molecular oxygen, L-ascorbic acid binding

Gene Ontology:
Function: oxidoreductase activity, acting on paired donors, with incorporation or reduction of molecular oxygen, 2-oxoglutarate as one donor, and incorporation of one atom each of oxygen into both donors; oxidoreductase activity; iron ion binding; oxidoreductase activity, acting on paired donors, with incorporation or reduction of molecular oxygen; L-ascorbic acid binding
Process: oxidation-reduction process